MNXR203244: reaction in the MetaNetX namespace

Reaction: sartorypyrone D (MNXM1383678) = (S)-(2E,6E,10E)-epoxygeranylgeranyl-triacetate lactone (MNXM1411817)
Mass and charge balanced.
Compounds:
- sartorypyrone D (MNXM1383678; chebi:201384), C26H38O4, charge 0, SMILES C=C1CC[C@H](O)C(C)(C)[C@@H]1CC/C(C)=C/CC/C(C)=C/CC1=C(O)C=C(C)OC1=O
- (S)-(2E,6E,10E)-epoxygeranylgeranyl-triacetate lactone (MNXM1411817; chebi:231738), C26H38O4, charge 0, SMILES CC1=CC(O)=C(C/C=C(\C)CC/C=C(\C)CC/C=C(\C)CC[C@@H]2OC2(C)C)C(=O)O1

The same reaction in each source database:
- Rhea 80875: (S)-(2E,6E,10E)-epoxygeranylgeranyl-triacetate lactone = sartorypyrone D
